Ext1 Ext2 mouse PMID:31365577
GO-CAM causal activity model. Organism: Mus musculus.
Gene products: Ext1, Ext2

Activities:
1. activity of Ext1 [PMID 31365577]
   is causally upstream of or within multicellular organismal-level water homeostasis [PMID 31365577] (decreased skin water and sodium content)
2. activity of Ext2 [PMID 31365577]
   is causally upstream of or within multicellular organismal-level water homeostasis [PMID 31365577] (decreased skin water and sodium content)
3. activity of Ext1 [PMID 31365577]
   is causally upstream of or within vasodilation [PMID 31365577]
4. activity of Ext1 [PMID 31365577]
   is causally upstream of or within regulation of blood pressure [PMID 31365577]
5. activity of Ext1 [PMID 31365577]
   is causally upstream of or within fluid transport [PMID 31365577]
6. activity of Ext1 [PMID 31365577]
   is causally upstream of or within heart contraction [PMID 31365577] (higher heart rate)
7. activity of Ext1 [PMID 31365577]
   is causally upstream of or within sodium ion homeostasis [PMID 31365577] (Sodium storage capacity was decreased in Ext1+/- Ext2+/- mice as reflected by a 77% reduction in endothelial surface layer thickness and a lower skin sodium-to-glycosaminoglycan ratio; decreased skin water and sodium content)
8. activity of Ext2 [PMID 31365577]
   is causally upstream of or within vasodilation [PMID 31365577]
9. activity of Ext2 [PMID 31365577]
   is causally upstream of or within regulation of blood pressure [PMID 31365577]
10. activity of Ext2 [PMID 31365577]
   is causally upstream of or within fluid transport [PMID 31365577]
11. activity of Ext2 [PMID 31365577]
   is causally upstream of or within heart contraction [PMID 31365577] (higher heart rate)
12. activity of Ext2 [PMID 31365577]
   is causally upstream of or within sodium ion homeostasis [PMID 31365577] (Sodium storage capacity was decreased in Ext1+/- Ext2+/- mice as reflected by a 77% reduction in endothelial surface layer thickness and a lower skin sodium-to-glycosaminoglycan ratio; decreased skin water and sodium content)